# Tenecteplase (USAN/INN)
KEGG drug D06070
Also called: Tnkase (TN)

[Properties]
- Formula: C2558H3872N738O781S40
- Exact mass: 58703.4783
- Mol weight: 58741.28
- Type: Peptide
- Sequence: SYQVICRDEK TQMIYQQHQS WLRPVLRSNR VEYCWCNSGR AQCHSVPVKS CSEPRCFNGG TCQQALYFSD FVCQCPEGFA GKCCEIDTRA TCYEDQGISY RGNWSTAESG AECTNWQSSA LAQKPYSGRR PDAIRLGLGN HNYCRNPDRD SKPWCYVFKA GKYSSEFCST PACSEGNSDC YFGNGSAYRG THSLTESGAS CLPWNSMILI GKVYTAQNPS AQALGLGKHN YCRNPDGDAK PWCHVLKNRR LTWEYCDVPS CSTCGLRQYS QPQFRIKGGL FADIASHPWQ AAIFAAAAAS PGERFLCGGI LISSCWILSA AHCFQERFPP HHLTVILGRT YRVVPGEEEQ KFEVEKYIVH KEFDDDTYDN DIALLQLKSD SSRCAQESSV VRTVCLPPAD LQLPDWTECE LSGYGKHEAL SPFYSERLKE AHVRLYPSSR CTSQHLLNRT VTDNMLCAGD TRSGGPQANL HDACQGDSGG PLVCLNDGRM TLVGIISWGL GCGQKDVPGV YTKVTNYLDW IRDNMRP (Disulfide bridge: 6-36, 34-43, 51-62,56-73, 75-84, 92-173, 113-155, 144-168, 180-261, 201-243, 232-256, 264-395, 307-323, 315-384, 409-484, 441-457, 474-502)

[Efficacy]
- Thrombolytic, Tissue plasminogen activator (t-PA)

[Interactions]
- Drug interaction

[Class]
- Blood modifier agent
- DG01950  Antithrombotic agent
- DG01707  Fibrinolytic
- DG01664  Tissue plasminogen activator (t-PA)

[Classification]
- Anatomical Therapeutic Chemical (ATC) classification > B BLOOD AND BLOOD FORMING ORGANS > B01 ANTITHROMBOTIC AGENTS > B01A ANTITHROMBOTIC AGENTS > B01AD Enzymes > B01AD11 Tenecteplase
- Drug groups > Blood modifier agent > DG01950  Antithrombotic agent > DG01707  Fibrinolytic > DG01664  Tissue plasminogen activator (t-PA)
- New drug approvals in Europe [br08329.html] > European public assessment reports (EPAR) authorised medicine

[Comment]
- tissue plasminogen activator (t-PA) [EC:3.4.21.68]
- Treatment of acute thrombotic disorders
- ATC code: B01AD11
- Product: D06070<US>

[Cross-references]
- CAS: 191588-94-0
- PubChem: 47207728
